Pathway figure: Interaction between insulin and peginterferon alpha signalling pathway
Paper: Insulin resistance and hepatitis C. Manuel Romero-Gómez. World J Gastroenterol. 2006 Nov 28;12(44):7075-7080. PMC4087766, F2
Automatic matches of the figure's words to Homo sapiens gene names (unchecked): STAT4, PIK3CG, AKT2, AKT3, PIK3R5, STAT5A, SLC2A4, MX1, PIK3CD, PIK3R6, PIK3R4, STAT5B, IRS2, STAT6, PIK3R3, PIK3CB, PIK3CA, STAT2, STAT1, AKT1, EIF2AK2, STAT3

Caption: Interaction between insulin and peginterferon alpha signalling pathway. The phosphatidil-inositol-3-kinase (PI3K) activated by insulin seems to be responsible for the block of STAT 1 translocation avoiding antiviral effect of interferon. Dotted lines represent inhibition, continuous lines represent activation.
